CYP4F29P (Homo sapiens): relations recorded in Comparative Toxicogenomics Database

CYP4F29P is affected by benzo[a]pyrene [PMID 27901495]; cadmium dichloride [PMID 26472689]; cisplatin [PMID 27392435].